BioModels BIOMD0000000668: Zhu2015 - Combined gemcitabine and birinapant in pancreatic cancer cells - basic PD model

Publication: PMID 26252969
Annotated as: NCIT:C191

Zhu2015 - Combined gemcitabine and birinapant in pancreatic cancer cells - basic PD model
Mathematical model to illustrate the effectiveness of combination chemotherapy involving gemcitabine and birinapant against pancreatic cancer.
This model is described in the article:
Mechanism-based mathematical modeling of combined gemcitabine and birinapant in pancreatic cancer cells.
Zhu X, Straubinger RM, Jusko WJ.
J Pharmacokinet Pharmacodyn 2015 Oct; 42(5): 477-496
Abstract:
Combination chemotherapy is standard treatment for pancreatic cancer. However, current drugs lack efficacy for most patients, and selection and evaluation of new combination regimens is empirical and time-consuming. The efficacy of gemcitabine, a standard-of-care agent, combined with birinapant, a pro-apoptotic antagonist of Inhibitor of Apoptosis Proteins (IAPs), was investigated in pancreatic cancer cells. PANC-1 cells were treated with vehicle, gemcitabine (6, 10, 20 nM), birinapant (50, 200, 500 nM), and combinations of the two drugs. Temporal changes in cell numbers, cell cycle distribution, and apoptosis were measured. A basic pharmacodynamic (PD) model based on cell numbers, and a mechanism-based PD model integrating all measurements, were developed. The basic PD model indicated that synergistic effects occurred in both cell proliferation and death processes. The mechanism-based model captured key features of drug action: temporary cell cycle arrest in S phase induced by gemcitabine alone, apoptosis induced by birinapant alone, and prolonged cell cycle arrest and enhanced apoptosis induced by the combination. A drug interaction term Ψ was employed in the models to signify interactions of the combination when data were limited. When more experimental information was utilized, Ψ values approaching 1 indicated that specific mechanisms of interactions were captured better. PD modeling identified the potential benefit of combining gemcitabine and birinapant, and characterized the key interaction pathways. An optimal treatment schedule of pretreatment with gemcitabine for 24-48 h was suggested based on model predictions and was verified experimentally. This approach provides a generalizable modeling platform for exploring combinations of cytostatic and cytotoxic agents in cancer cell culture studies.

Compartments: Pancreas (size 1) BTO:0000988

Species
- Ra: initial 307000; fixed; BTO:0000304; NCIT:C17597
- Rd: initial 1940; fixed; BTO:0000304; NCIT:C124524; GO:0008219
- Inh_g: initial 0; fixed; NCIT:C15632; NCIT:C29895
- Inh_b: initial 0; fixed; NCIT:C15632; NCIT:C29895
- Sti_g: initial 0; fixed; NCIT:C15632; NCIT:C40715
- Sti_b: initial 0; fixed; NCIT:C15632; NCIT:C40715
- Sti_g1: initial 0
- Sti_g2: initial 0
- Sti_g3: initial 0
- Sti_g4: initial 0
- Sti_b1: initial 0
- Sti_b2: initial 0
- Sti_b3: initial 0
- Sti_b4: initial 0

Reactions
1. g_death_stimulus delay 1: Sti_g => Sti_g1
   rate = Pancreas * ktau_g * Sti_g
2. g_death_stimulus delay 2: Sti_g1 => Sti_g2
   rate = Pancreas * ktau_g * Sti_g1
3. g_death_stimulus delay 3: Sti_g2 => Sti_g3
   rate = Pancreas * ktau_g * Sti_g2
4. g_death_stimulus delay 4: Sti_g3 => Sti_g4
   rate = Pancreas * ktau_g * Sti_g3
5. g_death_stimulus delay 4 degradation: Sti_g4 => (nothing)
   rate = Pancreas * ktau_g * Sti_g4
6. b_death_stimulus delay 1: Sti_b => Sti_b1
   rate = Pancreas * ktau_b * Sti_b
7. b_death_stimulus delay 2: Sti_b1 => Sti_b2
   rate = Pancreas * ktau_b * Sti_b1
8. b_death_stimulus delay 3: Sti_b2 => Sti_b3
   rate = Pancreas * ktau_b * Sti_b2
9. b_death_stimulus delay 4: Sti_b3 => Sti_b4
   rate = Pancreas * ktau_b * Sti_b3
10. b_death_stimulus delay 4 degradation: Sti_b4 => (nothing)
   rate = Pancreas * ktau_b * Sti_b4

Rules and equations
- Inh_g = Imax_g * C_g^Hi_g / ((Psi_i * IC50_g)^Hi_g + C_g^Hi_g)
- Inh_b = Imax_b * C_b^Hi_b / ((Psi_i * IC50_b)^Hi_b + C_b^Hi_b)
- Sti_g = Smax_g * C_g^Hs_g / ((Psi_s * SC50_g)^Hs_g + C_g^Hs_g)
- Sti_b = Smax_b * C_b^Hs_b / ((Psi_s * SC50_b)^Hs_b + C_b^Hs_b)
- d(Ra)/dt = (1 - Inh_g) * (1 - Inh_b) * ModelValue_3 * Ra * (1 - Ra / ModelValue_2) - (1 + Sti_g4) * (1 + Sti_b4) * ModelValue_4 * Ra
- d(Rd)/dt = (1 + Sti_g4) * (1 + Sti_b4) * ModelValue_4 * Ra - ModelValue_4 * Rd

Parameters
Ra_0 = 307000; Rd_0 = 1940; Rss = 5.49e+06; kg = 0.0209; kd = 0.000385; Imax_g = 0.991; Imax_b = 0.375; IC50_g = 20.8; IC50_b = 145; Hi_g = 3.57; Hi_b = 1.06; Smax_g = 4.09
Smax_b = 17.5; SC50_g = 14; SC50_b = 168; Hs_g = 5; Hs_b = 0.984; ktau_g = 0.086; ktau_b = 0.611; Psi_i = 1; Psi_s = 1; C_g = 0; C_b = 0; ModelValue_2 (Initial for Rss) = 5.49e+06
ModelValue_4 (Initial for kd) = 0.000385; ModelValue_3 (Initial for kg) = 0.0209

Initial assignments
- Ra = Ra_0
- Rd = Rd_0
- Psi_i = {0.583 if C_b != 0 and C_g != 0; otherwise 1}
- Psi_s = {0.582 if C_b != 0 and C_g != 0; otherwise 1}
- ModelValue_2 = Rss
- ModelValue_4 = kd
- ModelValue_3 = kg